choline(in) + H(+)(in) = choline(out) + H(+)(out)
Rhea reaction RHEA:28843

Left side:
- choline (inside): CHEBI:15354; formula C5H14NO, charge 1; SMILES C[N+](C)(C)CCO
- H(+) [hydron] (inside): CHEBI:15378; formula H, charge 1; SMILES [H+]
Right side:
- choline (outside): CHEBI:15354; formula C5H14NO, charge 1; SMILES C[N+](C)(C)CCO
- H(+) [hydron] (outside): CHEBI:15378; formula H, charge 1; SMILES [H+]
Reaction SMILES (left to right): C[N+](C)(C)CCO.[H+]>>C[N+](C)(C)CCO.[H+]
Status: approved, transport across a membrane, chemically balanced.
Cross-references: EcoCyc TRANS-RXN-99; MetaCyc TRANS-RXN-99

Enzymes curated in Swiss-Prot (2 proteins, 2 organisms):
- Escherichia coli (strain K12): betT, High-affinity choline transport protein (P0ABC9; physiological direction right-to-left; experimental; PMID:1956285)
- Escherichia coli O157:H7: betT, High-affinity choline transport protein (P0ABD0; physiological direction right-to-left; by similarity)

Literature: PMID:1956285
